Curated chemical-gene interactions, Comparative Toxicogenomics Database
Organism: organism not stated

Interactions in context:
- the compound binds to and results in decreased activity of ADORA2A protein (PMID 18594798)

Compound: (7-(2-(4-difluorophenyl)-1-piperazinyl)ethyl)-2-(2-furanyl)-7H-pyrazolo(4,3-e)(1,2,4)triazolo(1,5-c)pyrimidin-5-amine (MeSH C534887)
